MNXR184116: reaction in the MetaNetX namespace

Reaction: 2,22,25-trideoxyecdysone + Reduced flavin + O2 = 2,22-dideoxyecdysone + Flavin + H2O
Not balanced or not checked.
Compounds:
- 2,22,25-trideoxyecdysone (MNXM6663; chebi:19290), C27H44O3, charge 0, SMILES CC(C)CCC[C@@H](C)[C@H]1CC[C@@]2(O)C3=CC(=O)[C@@H]4C[C@@H](O)CC[C@]4(C)[C@H]3CC[C@]12C
- Reduced flavin (MNXM728242; seedM:cpd21035), C12H11N4O2*, charge 0, SMILES [*]N1C2=CC(C)=C(C)C=C2NC2C(=O)NC(=O)N=C21
- O2 (MNXM735438; chebi:15379), O2, charge 0, SMILES O=O
- 2,22-dideoxyecdysone (MNXM6852; chebi:80530), C27H44O4, charge 0, SMILES C[C@H](CCCC(C)(C)O)[C@H]1CC[C@@]2(O)C3=CC(=O)[C@@H]4C[C@@H](O)CC[C@]4(C)[C@H]3CC[C@]12C
- Flavin (MNXM729101; seedM:cpd11630), C12H9N4O2*, charge 0, SMILES [*]N1C2=CC(C)=C(C)C=C2N=C2C(=O)NC(=O)N=C21
- H2O (WATER; mnx:WATER), H2O, charge 0, SMILES [H]O[H]

The same reaction in each source database:
- ModelSEED rxn41555: O2 + 3beta,5beta-Ketodiol + Reduced flavin = H2O + H+ + Flavin + 2,22-Dideoxyecdysone
